Pathway: biotin biosynthesis
Organism: Cronobacter sakazakii (strain ATCC BAA-894) (Enterobacter sakazakii)

Class: Cofactor biosynthesis

Member: 8-amino-7-oxononanoate synthase, gene bioF (ESA_02571), UniProt A7MJ02, EC 2.3.1.47
  6-carboxyhexanoyl-[ACP] + L-alanine + H(+) = (8S)-8-amino-7-oxononanoate + holo-[ACP] + CO2 [RHEA:42288]
  Cofactors: pyridoxal 5'-phosphate
  Evidence for the pathway: by sequence model
Member: Pimeloyl-[acyl-carrier protein] methyl ester esterase, gene bioH (ESA_04326), UniProt A7MGD2, EC 3.1.1.85
  6-carboxyhexanoyl-[ACP] methyl ester + H2O = 6-carboxyhexanoyl-[ACP] + methanol + H(+) [RHEA:42700]
  Location: Cytoplasm
  Function: The physiological role of BioH is to remove the methyl group introduced by BioC when the pimeloyl moiety is complete. It allows to synthesize pimeloyl-ACP via the fatty acid synthetic pathway through the hydrolysis of the ester bonds of pimeloyl-ACP esters.
  Evidence for the pathway: by sequence model

Sub-pathway: biotin from 7,8-diaminononanoate
Step 2 of 2: Biotin synthase, gene bioB (ESA_02572), UniProt A7MJ03, EC 2.8.1.6
  (4R,5S)-dethiobiotin + (sulfur carrier)-SH + 2 reduced [2Fe-2S]-[ferredoxin] + 2 S-adenosyl-L-methionine = (sulfur carrier)-H + biotin + 2 5'-deoxyadenosine + 2 L-methionine + 2 oxidized [2Fe-2S]-[ferredoxin] [RHEA:22060]
  Cofactors: [4Fe-4S] cluster, [2Fe-2S] cluster
  Evidence for the pathway: by sequence model
